MNXR200059: thromboxane-A synthase

Reaction: thromboxane A1 = prostaglandin H1
Mass and charge balanced.
Compounds:
- thromboxane A1 (MNXM1559882; metacycM:CPD-26000), C20H33O5, charge -1, SMILES CCCCC[C@H](O)/C=C/[C@H]1O[C@H]2C[C@H](O2)[C@@H]1CCCCCCC(=O)[O-]
- prostaglandin H1 (MNXM740264; chebi:90793), C20H33O5, charge -1, SMILES CCCCC[C@H](O)/C=C/[C@@H]1[C@@H](CCCCCCC(=O)[O-])[C@@H]2C[C@H]1OO2
EC numbers: 5.3.99.5 (thromboxane-A synthase)

The same reaction in each source database:
- MetaCyc RXN-23459: prostaglandin H1 => thromboxane A1
